Ubiquitin E3 ligase (NIPA, SKP1A, CUL1, RBX1)
Homo sapiens, CORUM

Ubiquitin E3 ligases covalently attach ubiquitin to a lysine residue on a target protein. Polyubiquitination marks proteins for degradation by the proteasome. Activity of ubiquitin E3 ligase (containing NIPA, SKP1A, CUL1 and RBX1) oscillates throughout the cell cycle, and cell-cycle-regulated phosphorylation of NIPA constitutes the responsible timing circuit. Nuclear cyclin B1 was identified to be a critical substrate of the complex in interphase. According to the oscillating activity of ubiquitin E3 ligase (containing NIPA, SKP1A, CUL1 and RBX1), this targeting process is terminated at G2/M to allow for nuclear cyclin B1 accumulation, which is necessary for mitotic entry.

Synonyms: SCF(NIPA)
Functions: mitotic cell cycle; nucleus; ubiquitin-dependent protein catabolic process; protein ubiquitination; proteasome-mediated ubiquitin-dependent protein catabolic process
Purification: anti tag coimmunoprecipitation
Reference: PMID 16009132

Subunits (4):
- ZC3HC1 (zinc finger C3HC-type containing 1): Zinc finger C3HC-type protein 1
- CUL1 (cullin 1): Cullin-1
- RBX1 (ring-box 1): E3 ubiquitin-protein ligase RBX1
- SKP1 (S-phase kinase associated protein 1): S-phase kinase-associated protein 1
